Pathway: protoporphyrin-IX biosynthesis
Organism: Macaca fascicularis (Crab-eating macaque) (Cynomolgus monkey)

Class: Porphyrin-containing compound metabolism

Sub-pathway: coproporphyrinogen-III from 5-aminolevulinate
Step 1 of 4: Delta-aminolevulinic acid dehydratase, gene ALAD, UniProt Q60HH9, EC 4.2.1.24
  2 5-aminolevulinate = porphobilinogen + 2 H2O + H(+) [RHEA:24064]
  Cofactors: Zn(2+)
  Regulation: Can alternate between a fully active homooctamer and a low-activity homohexamer. A bound magnesium ion may promote the assembly of the fully active homooctamer. The magnesium-binding site is absent in the low-activity homohexamer. Inhibited by compounds that favor the hexameric state. Inhibited by divalent lead ions. The lead ions partially displace the zinc cofactor.
  Location: Cytoplasm, cytosol
  Evidence for the pathway: by similarity

Sub-pathway: protoporphyrin-IX from protoporphyrinogen-IX
Step 1 of 1: Protoporphyrinogen oxidase, gene PPOX, UniProt Q60HD5, EC 1.3.3.4
  protoporphyrinogen IX + 3 O2 = protoporphyrin IX + 3 H2O2 [RHEA:25576]
  Cofactors: FAD
  Location: Mitochondrion inner membrane; Peripheral membrane protein; Intermembrane side
  Evidence for the pathway: by similarity
